L-tryptophan biosynthesis in Chlamydia trachomatis serovar L2b (strain UCH-1/proctitis)

Class: Amino-acid biosynthesis

Sub-pathway: L-tryptophan from chorismate
Step 3 of 5: N-(5'-phosphoribosyl)anthranilate isomerase, gene trpF (CTLon_0577), UniProt B0BBV9, EC 5.3.1.24
  N-(5-phospho-beta-D-ribosyl)anthranilate = 1-(2-carboxyphenylamino)-1-deoxy-D-ribulose 5-phosphate [RHEA:21540]
  Evidence for the pathway: by sequence model
